# formyltetrahydrofolate hydrolase  (Formyltetrahydrofolate deformylase, purU, UniProt P37051)

Organism: Escherichia coli K-12
EC: 3.5.1.10

## Function
Involved in amino acid binding. Produces formate from formyl-tetrahydrofolate. Provides the major source of formate for the purT-dependent synthesis of 5'-phosphoribosyl-N-formylglycinamide (FGAR) during aerobic growth. Has a role in regulating the one-carbon pool.

## Reactions catalysed
Formic acid + Tetrahydrofolic acid => Water + 10-Formyltetrahydrofolate